MNXR200480: reaction in the MetaNetX namespace

Reaction: S-adenosyl-L-homocysteine + Dihydro-5,6-dehydrokawain + H(+) = S-adenosyl-L-methionine + 4-hydroxy-6-(penethyl)pyran-2-one
Mass and charge balanced.
EC numbers: 2.1.1.M66

The same reaction in each source database:
- MetaCyc RXN-24019: S-adenosyl-L-methionine + 4-hydroxy-6-(penethyl)pyran-2-one => dihydro-5,6-dehydrokavain + S-adenosyl-L-homocysteine + H+
